BioModels BIOMD0000000480: Carbo2013 - Mucosal Immune Response during H.pylori Infection

Organism: Mus musculus
Publication: doi:10.1371/journal.pone.0073365
Annotated as: GO:0002456, GO:0050829, DOID:104

Compartments: Lumen (size 1) FMA:62950; Lamina Propia (size 1) BTO:0002330; Epithelium (size 1) BTO:0000416; Gastric Lymph Node (size 1) FMA:12796

Species
- HP [Lumen]: symbol s1; initial 5.34e-08
- HP Dose: symbol species_7; in Lumen; initial 0.0534; fixed; EFO:0000428
- LB: symbol species_10; in Lumen; initial 1; CHEBI:73623
- LB Dose: symbol species_11; in Lumen; initial 1; EFO:0000428
- nTh1: symbol species_12; in Lumen; initial 1; CL:0000545
- nTh1_LP: symbol species_13; in Lumen; initial 150000; CL:0000545; BTO:0002330
- nTh17: symbol species_14; in Lumen; initial 1; CL:0000899
- nTh17_LP: symbol species_15; in Lumen; initial 150000; BTO:0002330; CL:0000899
- nTreg: symbol species_16; in Lumen; initial 1; CL:0000792
- nTreg_LP: symbol species_17; in Lumen; initial 150000; CL:0000792; BTO:0002330
- eDC [Lamina Propia]: symbol s9; initial 1; CL:0000451
- Th1 [Lamina Propia]: symbol s13; initial 0; CL:0000545
- iTreg [Lamina Propia]: symbol s15; initial 0; CL:0000792
- Th17 [Lamina Propia]: symbol s16; initial 0; CL:0000899
- M1: symbol s19; in Lamina Propia; initial 0; CL:0000863
- M2: symbol s21; in Lamina Propia; initial 0; CL:0000890
- M0: symbol s22; in Lamina Propia; initial 1e+06; CL:0000235
- tDC [Lamina Propia]: symbol s25; initial 0; CL:0000451
- emT: symbol s17; in Lamina Propia; initial 1.1982e+06; FMA:85358
- HP [Lamina Propia]: symbol s6; initial 0
- iDC [Lamina Propia]: symbol species_1; initial 1e+06; CL:0000451
- TotalDC [Lamina Propia]: symbol species_2; initial 5.50114e+06; fixed; CL:0000451
- TotalM: symbol species_3; in Lamina Propia; initial 1e+06; fixed; CL:0000235
- TotalT [Lamina Propia]: symbol species_4; initial 1.1982e+06; fixed; FMA:85358
- eDCLB [Lamina Propia]: symbol species_18; initial 1; CHEBI:73623; CL:0000451
- pEC: symbol species_19; in Lamina Propia; initial 1
- E: symbol s2; in Epithelium; initial 10000; CL:0000066
- Ep: symbol s3; in Epithelium; initial 0; CL:0000066
- Edead: symbol species_5; in Epithelium; initial 0; CL:0000066
- iDC [Epithelium]: symbol s4; initial 4.50114e+06; CL:0000451
- eDC [Gastric Lymph Node]: symbol s26; initial 0; CL:0000451
- tDC [Gastric Lymph Node]: symbol s27; initial 0; CL:0000451
- nT: symbol s28; in Gastric Lymph Node; initial 1e+07; FMA:85358
- cmT: symbol s29; in Gastric Lymph Node; initial 4.17752e+07; FMA:85358
- Th17 [Gastric Lymph Node]: symbol s30; initial 0; CL:0000899
- Th1 [Gastric Lymph Node]: symbol s31; initial 0; CL:0000545
- iTreg [Gastric Lymph Node]: symbol s33; initial 0
- TotalDC [Gastric Lymph Node]: symbol species_6; initial 0; fixed; CL:0000451
- TotalT [Gastric Lymph Node]: symbol species_8; initial 5.17752e+07; fixed; FMA:85358
- TotalT-s: symbol species_9; in Gastric Lymph Node; initial 51775.2; fixed; FMA:85358. Multiplied by 0.01 to account for the fact that the data is in percent.
- eDCLB [Gastric Lymph Node]: symbol species_20; initial 1; CHEBI:73623; CL:0000451

Reactions
1. re055: E => Ep
   modifiers: HP [Lumen] (raises the rate), E
   rate = c4 * function_3(s2, s1, parameter_7)
2. re066: HP [Lumen] => HP [Lamina Propia]
   modifiers: Edead (raises the rate), HP [Lumen]
   rate = function_3(s1, species_5, parameter_7)
3. re059: Ep => Edead
   modifiers: Th1 [Lamina Propia] (raises the rate), Th17 [Lamina Propia] (raises the rate), M1 (raises the rate), Ep
   rate = c4 * function_1(parameter_48, s3, s13, parameter_32, s16, parameter_32, s19, parameter_38)
4. re105: iDC [Lamina Propia] + HP [Lamina Propia] => eDC [Lamina Propia]
   modifiers: iDC [Lamina Propia], HP [Lamina Propia]
   rate = c2 * parameter_57 * species_1 * s6
5. re074: emT => iTreg [Lamina Propia]
   modifiers: M2 (raises the rate), tDC [Lamina Propia] (raises the rate), emT
   rate = c2 * function_8(s17, parameter_24, s21, parameter_24, s25)
6. re063: iDC [Epithelium] + HP [Lumen] => eDC [Lamina Propia]
   modifiers: iDC [Epithelium], HP [Lumen]
   rate = parameter_55 * s4 * s1
7. re058: E => Edead
   modifiers: Th1 [Lamina Propia] (raises the rate), Th17 [Lamina Propia] (raises the rate), M1 (raises the rate), E
   rate = c4 * function_1(parameter_48, s2, s13, parameter_32, s16, parameter_32, s19, parameter_38)
8. re070: M0 => M1
   modifiers: M1, eDC [Lamina Propia], Th1 [Lamina Propia] (raises the rate), Th17 [Lamina Propia] (raises the rate), Ep, M0
   rate = c2 * function_2(parameter_61, s22, s19, parameter_63, parameter_91, s9, parameter_91, s13, parameter_91, s16, parameter_91, s3, parameter_106)
9. re073: M0 => M2
   modifiers: M2, iTreg [Lamina Propia] (raises the rate), tDC [Lamina Propia] (raises the rate), M0
   rate = c2 * function_4(parameter_61, s22, s21, parameter_63, parameter_92, s15, parameter_92, s25, parameter_92)
10. re072: M2 => M1
   modifiers: Th1 [Lamina Propia] (raises the rate), M1, eDC [Lamina Propia], Th17 [Lamina Propia] (raises the rate), Ep (raises the rate), M2
   rate = c2 * function_2(parameter_89, s21, s13, parameter_63, parameter_91, s19, parameter_91, s9, parameter_91, s16, parameter_91, s3, parameter_31)
11. re077: iDC [Lamina Propia] + HP [Lamina Propia] => tDC [Lamina Propia]
   modifiers: iDC [Lamina Propia], HP [Lamina Propia]
   rate = c2 * parameter_58 * species_1 * s6
12. re078: eDC [Lamina Propia] => eDC [Gastric Lymph Node]
   modifier: eDC [Lamina Propia]
   rate = parameter_9 * s9
13. re079: tDC [Lamina Propia] => tDC [Gastric Lymph Node]
   modifier: tDC [Lamina Propia]
   rate = parameter_9 * s25
14. re080: nT => Th17 [Gastric Lymph Node]
   modifiers: eDC [Gastric Lymph Node] (raises the rate), eDCLB [Gastric Lymph Node] (raises the rate), nT
   rate = c3 * function_8(s28, parameter_29, s26, parameter_104, species_20)
15. re081: nT => Th1 [Gastric Lymph Node]
   modifiers: eDC [Gastric Lymph Node] (raises the rate), nT
   rate = c3 * function_8(s28, parameter_28, s26, parameter_103, s26)
16. re082: nT => iTreg [Gastric Lymph Node]
   modifiers: tDC [Gastric Lymph Node] (raises the rate), nT
   rate = c3 * function_3(s28, s27, parameter_30)
17. re083: cmT => Th17 [Gastric Lymph Node]
   modifiers: eDC [Gastric Lymph Node] (raises the rate), eDCLB [Gastric Lymph Node] (raises the rate), cmT
   rate = c3 * function_8(s29, parameter_26, s26, parameter_102, species_20)
18. re084: cmT => Th1 [Gastric Lymph Node]
   modifiers: eDC [Gastric Lymph Node] (raises the rate), eDCLB [Gastric Lymph Node] (raises the rate), cmT
   rate = c3 * function_8(s29, parameter_25, s26, parameter_101, species_20)
19. re085: cmT => iTreg [Gastric Lymph Node]
   modifiers: tDC [Gastric Lymph Node] (raises the rate), cmT
   rate = c3 * function_3(s29, s27, parameter_27)
20. re087: Th17 [Gastric Lymph Node] => Th17 [Lamina Propia]
   modifier: Th17 [Gastric Lymph Node]
   rate = parameter_8 * s30
21. re088: Th1 [Gastric Lymph Node] => Th1 [Lamina Propia]
   modifier: Th1 [Gastric Lymph Node]
   rate = parameter_8 * s31
22. re089: iTreg [Gastric Lymph Node] => iTreg [Lamina Propia]
   modifier: iTreg [Gastric Lymph Node]
   rate = parameter_8 * s33
23. re091: iTreg [Gastric Lymph Node] => Th17 [Gastric Lymph Node]
   modifiers: Th1 [Gastric Lymph Node] (raises the rate), eDC [Gastric Lymph Node] (raises the rate), Th17 [Gastric Lymph Node], iTreg [Gastric Lymph Node]
   rate = c3 * function_4(parameter_87, s33, s31, parameter_63, parameter_91, s26, parameter_91, s30, parameter_91)
24. re093: iTreg [Lamina Propia] => Th17 [Lamina Propia]
   modifiers: Th17 [Lamina Propia], eDC [Lamina Propia], M1 (raises the rate), Th1 [Lamina Propia] (raises the rate), Ep (raises the rate), iTreg [Lamina Propia]
   rate = c2 * function_2(parameter_87, s15, s16, parameter_63, parameter_91, s9, parameter_91, s19, parameter_91, s13, parameter_91, s3, parameter_31)
25. re095: Th17 [Lamina Propia] => emT
   modifier: Th17 [Lamina Propia]
   rate = c2 * parameter_15 * s16
26. re096: Th1 [Lamina Propia] => emT
   modifier: Th1 [Lamina Propia]
   rate = c2 * parameter_15 * s13
27. re097: iTreg [Lamina Propia] => emT
   modifier: iTreg [Lamina Propia]
   rate = c2 * parameter_15 * s15
28. re098: Th17 [Lamina Propia] => cmT
   modifier: Th17 [Lamina Propia]
   rate = parameter_16 * s16
29. re099: Th1 [Lamina Propia] => cmT
   modifier: Th1 [Lamina Propia]
   rate = parameter_16 * s13
30. re100: iTreg [Lamina Propia] => cmT
   modifier: iTreg [Lamina Propia]
   rate = parameter_16 * s15
31. re060: Ep => E
   modifier: Ep
   rate = c4 * parameter_21 * s3
32. re057: Edead => E
   modifier: Edead
   rate = c4 * parameter_21 * species_5
33. re102: HP [Lamina Propia] => 2 HP [Lamina Propia]
   modifier: HP [Lamina Propia]
   rate = c2 * function_5(parameter_20, s6, parameter_93)
34. re101: HP [Lamina Propia] => (nothing)
   modifier: HP [Lamina Propia]
   rate = c2 * parameter_19 * s6
35. re052: HP [Lumen] => 2 HP [Lumen]
   modifier: HP [Lumen]
   rate = c1 * function_5(parameter_20, s1, parameter_93)
36. re065: HP [Lumen] => (nothing)
   modifier: HP [Lumen]
   rate = c1 * parameter_19 * s1
37. re103: emT => Th1 [Lamina Propia]
   modifiers: M1 (raises the rate), eDC [Lamina Propia] (raises the rate), eDCLB [Lamina Propia] (raises the rate), emT
   rate = c2 * function_6(s17, parameter_23, s19, parameter_23, s9, parameter_100, species_18)
38. re104: emT => Th17 [Lamina Propia]
   modifiers: M1 (raises the rate), eDC [Lamina Propia] (raises the rate), eDCLB [Lamina Propia] (raises the rate), emT
   rate = c2 * function_6(s17, parameter_22, s19, parameter_22, s9, parameter_99, species_18)
39. re119: Th17 [Lamina Propia] => (nothing)
   modifier: Th17 [Lamina Propia]
   rate = c2 * parameter_64 * s16
40. re106: (nothing) => nT
   modifiers: eDC [Gastric Lymph Node]
   rate = c3 * function_7(parameter_33, s26, parameter_63, parameter_86, parameter_35)
41. re107: nT => (nothing)
   modifier: nT
   rate = c3 * parameter_34 * s28
42. re061: HP [Lumen] => HP [Lamina Propia]
   modifiers: Ep (raises the rate), HP [Lumen]
   rate = function_3(s1, s3, parameter_37)
43. re062: iDC [Epithelium] + HP [Lumen] => tDC [Lamina Propia]
   modifiers: iDC [Epithelium], HP [Lumen]
   rate = parameter_56 * s4 * s1
44. re067: HP [Lamina Propia] => (nothing)
   modifiers: Ep (raises the rate), M1 (raises the rate), HP [Lamina Propia]
   rate = c2 * function_9(s6, parameter_48, parameter_39, s3, parameter_38, s19)
45. re053: HP [Lumen] => (nothing)
   modifiers: Ep (raises the rate), HP [Lumen]
   rate = c1 * function_3(s1, s3, parameter_54)
46. re068: (nothing) => iDC [Lamina Propia]
   modifiers: Ep (raises the rate), M1 (raises the rate), eDC [Lamina Propia]
   rate = c2 * function_10(parameter_66, parameter_41, s3, parameter_63, parameter_40, s19, parameter_85, s9, parameter_85)
47. re069: (nothing) => M0
   modifiers: M1 (raises the rate), Ep (raises the rate), eDC [Lamina Propia]
   rate = c2 * function_10(parameter_65, parameter_41, s19, parameter_63, parameter_85, s3, parameter_40, s9, parameter_85)
48. re111: iDC [Lamina Propia] => (nothing)
   modifier: iDC [Lamina Propia]
   rate = c2 * parameter_44 * species_1
49. re112: M0 => (nothing)
   modifier: M0
   rate = c2 * parameter_45 * s22
50. re117: M1 => (nothing)
   modifier: M1
   rate = c2 * parameter_62 * s19
51. re118: M2 => (nothing)
   modifier: M2
   rate = c2 * parameter_62 * s21
52. re120: Th1 [Lamina Propia] => (nothing)
   modifier: Th1 [Lamina Propia]
   rate = c2 * parameter_64 * s13
53. re121: iTreg [Lamina Propia] => (nothing)
   modifier: iTreg [Lamina Propia]
   rate = c2 * parameter_64 * s15
54. re071: M1 => M2
   modifiers: iTreg [Lamina Propia] (raises the rate), M2, tDC [Lamina Propia] (raises the rate), M1
   rate = c2 * function_4(parameter_90, s19, s15, parameter_63, parameter_92, s21, parameter_92, s25, parameter_92)
55. re094: Th17 [Lamina Propia] => iTreg [Lamina Propia]
   modifiers: iTreg [Lamina Propia], tDC [Lamina Propia] (raises the rate), M2 (raises the rate), Th17 [Lamina Propia]
   rate = c2 * function_4(parameter_88, s16, s15, parameter_63, parameter_92, s25, parameter_92, s21, parameter_92)
56. re092: Th17 [Gastric Lymph Node] => iTreg [Gastric Lymph Node]
   modifiers: iTreg [Gastric Lymph Node], tDC [Gastric Lymph Node] (raises the rate), Th17 [Gastric Lymph Node]
   rate = c3 * function_11(parameter_88, s30, s33, parameter_63, parameter_92, s27, parameter_92)
57. re122: M0 + HP [Lamina Propia] => M1
   modifiers: M0, HP [Lamina Propia]
   rate = c2 * parameter_59 * s22 * s6
58. re123: M0 + HP [Lamina Propia] => M2
   modifiers: M0, HP [Lamina Propia]
   rate = c2 * parameter_60 * s22 * s6
59. re116: eDC [Gastric Lymph Node] => (nothing)
   modifier: eDC [Gastric Lymph Node]
   rate = c3 * parameter_46 * s26
60. re124: tDC [Gastric Lymph Node] => (nothing)
   modifier: tDC [Gastric Lymph Node]
   rate = c3 * parameter_46 * s27
61. re127: iDC [Lamina Propia] <=> iDC [Epithelium]
   modifiers: iDC [Lamina Propia], iDC [Epithelium]
   rate = function_12(V, species_1, k, s4)
   with V = 94.3761, k = 1.35871
62. re128: iDC [Epithelium] => tDC [Lamina Propia]
   modifiers: LB (raises the rate), iDC [Epithelium]
   rate = function_3(s4, species_10, parameter_77)
63. re129: iDC [Epithelium] => eDC [Lamina Propia]
   modifiers: LB (raises the rate), iDC [Epithelium]
   rate = function_3(s4, species_10, parameter_78)
64. re130: LB => (nothing)
   modifier: LB
   rate = c1 * parameter_94 * species_10
65. re131: (nothing) => iTreg [Lamina Propia]
   rate = c2 * function_13(parameter_82)
66. re132: (nothing) => Th1 [Lamina Propia]
   rate = c2 * function_13(parameter_83)
67. re133: (nothing) => Th17 [Lamina Propia]
   rate = c2 * function_13(parameter_84)
68. re134: (nothing) => iTreg [Gastric Lymph Node]
   rate = c3 * function_13(parameter_79)
69. re135: (nothing) => Th1 [Gastric Lymph Node]
   rate = c3 * function_13(parameter_80)
70. re136: (nothing) => Th17 [Gastric Lymph Node]
   rate = c3 * function_13(parameter_81)
71. re137: eDCLB [Lamina Propia] => eDCLB [Gastric Lymph Node]
   modifier: eDCLB [Lamina Propia]
   rate = parameter_9 * species_18
72. re138: eDCLB [Gastric Lymph Node] => (nothing)
   modifier: eDCLB [Gastric Lymph Node]
   rate = c3 * parameter_46 * species_20
73. re139: E => Ep
   modifiers: Th1 [Lamina Propia], Th17 [Lamina Propia], eDC [Lamina Propia], M1, Ep, E
   rate = c4 * function_2(parameter_105, s2, s13, parameter_63, parameter_91, s16, parameter_91, s9, parameter_91, s19, parameter_91, s3, parameter_106)
74. re140: eDCLB [Gastric Lymph Node] => (nothing)
   modifier: eDCLB [Gastric Lymph Node]
   rate = c3 * parameter_46 * species_20
75. nTh1 creation: nT => nTh1
   modifier: nT
   rate = k1 * s28
   with k1 = 0.00260615
76. nTh1 trans: nTh1 => nTh1_LP
   modifier: nTh1
   rate = c1 * k1 * species_12
   with k1 = 0.105682
77. nTh1_LP deg: nTh1_LP => (nothing)
   modifier: nTh1_LP
   rate = c1 * k1 * species_13
   with k1 = 0.158489
78. nTh1_LP expansion: nTh1_LP => 2 nTh1_LP
   modifier: nTh1_LP
   rate = c1 * k1 * species_13
   with k1 = 0.1
79. nTh1 deg: nTh1 => (nothing)
   modifier: nTh1
   rate = c1 * k1 * species_12
   with k1 = 0.107647
80. nTh17 creation: nT => nTh17
   modifier: nT
   rate = k1 * s28
   with k1 = 0.00214783
81. nTh17 trans: nTh17 => nTh17_LP
   modifier: nTh17
   rate = c1 * k1 * species_14
   with k1 = 0.11695
82. nTh17_LP deg: nTh17_LP => (nothing)
   modifier: nTh17_LP
   rate = c1 * k1 * species_15
   with k1 = 0.1
83. nTh17 deg: nTh17 => (nothing)
   modifier: nTh17
   rate = c1 * k1 * species_14
   with k1 = 0.1
84. nTreg creation: nT => nTreg
   modifier: nT
   rate = k1 * s28
   with k1 = 0.00346737
85. nTreg trans: nTreg => nTreg_LP
   modifier: nTreg
   rate = c1 * k1 * species_16
   with k1 = 0.1
86. nTreg_LP deg: nTreg_LP => (nothing)
   modifier: nTreg_LP
   rate = c1 * k1 * species_17
   with k1 = 0.1
87. nTreg deg: nTreg => (nothing)
   modifier: nTreg
   rate = c1 * k1 * species_16
   with k1 = 0.119124
88. Th17 to Treg: nTh17_LP => nTreg_LP
   modifier: nTh17_LP
   rate = c1 * k1 * species_15
   with k1 = 0.167494

Rules and equations
- parameter_2 = 1 - parameter_1
- parameter_5 = 1 - ModelValue_3
- parameter_11 = 1e-06 - ModelValue_10
- parameter_16 = parameter_13 * parameter_14 * 0.6
- parameter_15 = parameter_13 * 0.4 * parameter_14
- species_2 = s9 + species_1 + s25 + s4
- species_3 = s22 + s19 + s21
- species_4 = s13 + s16 + s15 + s17
- species_6 = s26 + s27
- species_8 = s31 + s30 + s33 + s29 + s28
- species_9 = 0.01 * (s31 + s30 + s33 + (s28 + s29) / parameter_70)
- parameter_17 = parameter_49 * 1 / (1 + parameter_51 * s33)
- parameter_18 = parameter_50 * 1 / (1 + parameter_51 * s15 + parameter_52 * s6)
- parameter_22 = parameter_4 * parameter_48
- parameter_23 = parameter_48 * parameter_5
- parameter_24 = parameter_3 * parameter_48
- parameter_25 = parameter_5 * parameter_53
- parameter_26 = parameter_4 * parameter_53
- parameter_27 = parameter_3 * parameter_53
- parameter_28 = parameter_11 * parameter_53
- parameter_29 = parameter_12 * parameter_53
- parameter_30 = parameter_10 * parameter_53
- parameter_37 = parameter_7 * parameter_36
- parameter_54 = parameter_7 * parameter_39
- parameter_55 = parameter_1 * parameter_107
- parameter_56 = parameter_2 * parameter_47
- parameter_57 = parameter_1 * parameter_107
- parameter_58 = parameter_2 * parameter_48
- parameter_59 = parameter_1 * parameter_48
- parameter_60 = parameter_2 * parameter_48
- parameter_79 = parameter_17 * (parameter_27 * s29 + parameter_30 * s28) * s27
- parameter_64 = (1 - parameter_14) * parameter_13
- parameter_67 = s33 / species_8
- parameter_68 = s31 / species_8
- parameter_69 = s30 / species_8
- parameter_71 = s33 / species_9
- parameter_72 = s31 / species_9
- parameter_73 = s30 / species_9
- parameter_75 = 1 - parameter_74
- parameter_77 = parameter_75 * parameter_76
- parameter_78 = parameter_74 * parameter_107
- parameter_82 = parameter_18 * parameter_24 * (s25 + s21) * s17
- parameter_96 = 1e-06 - parameter_95
- parameter_98 = 1 - parameter_97
- parameter_100 = parameter_48 * parameter_98
- parameter_83 = parameter_18 * (parameter_23 * (s19 + s9) * s17 + s17 * species_18 * parameter_100)
- parameter_99 = parameter_48 * parameter_97
- parameter_84 = parameter_18 * (parameter_22 * (s19 + s9) * s17 + s17 * species_18 * parameter_99)
- parameter_101 = parameter_53 * parameter_98
- parameter_102 = parameter_53 * parameter_97
- parameter_103 = parameter_53 * parameter_96
- parameter_80 = parameter_17 * ((parameter_25 * s29 + parameter_28 * s28) * s26 + (s29 * parameter_101 + s28 * parameter_103) * species_20)
- parameter_104 = parameter_95 * parameter_53
- parameter_81 = parameter_17 * ((parameter_26 * s29 + parameter_29 * s28) * s26 + species_20 * (s29 * parameter_102 + s28 * parameter_104))

Functions
- function_13(v) = v
- function_1(Vf, r1, A1, n1, A2, n2, A3, n3) = Vf * r1 * (n1 * A1 + n2 * A2 + n3 * A3)
- function_3(substrate, a1, k1) = substrate * a1 * k1
- function_8(substrate, k1, a1, k2, a2) = substrate * (k1 * a1 + k2 * a2)
- function_10(c, k, A, n, kA, B, kB, C, kC) = c + k * (A^n / (A^n + kA^n) + B^n / (B^n + kB^n) + C^n / (C^n + kC^n))
- function_7(k, A, n, kA, c) = c + k * A^n / (A^n + kA^n)
- function_2(k, substrate, A, n, kA, B, kB, C, kC, D, kD, E, kE) = k * substrate * (A^n / (A^n + kA^n) + B^n / (B^n + kB^n) + C^n / (C^n + kC^n) + D^n / (D^n + kD^n) + E^n / (E^n + kE^n))
- function_4(k, substrate, A, n, kA, B, kB, C, kC) = k * substrate * (A^n / (A^n + kA^n) + B^n / (B^n + kB^n) + C^n / (C^n + kC^n))
- function_11(k, substrate, A, n, kA, B, kB) = k * substrate * (A^n / (A^n + kA^n) + B^n / (B^n + kB^n))
- function_5(k, sub, c) = k * sub / (c + sub)
- function_12(V, s, k, P) = V * (s - k * P)
- function_9(substrate, k, k1, a1, k2, a2) = substrate * k * (k1 * a1 + k2 * a2)
- function_6(substrate, k1, a1, k2, a2, k3, a3) = substrate * (k1 * a1 + k2 * a2 + k3 * a3)

Parameters
parameter_1 (vHP) = 0.5; parameter_3 (aTreg) = 1; parameter_4 (aTh17) = 0.3; parameter_7 (kEB) = 1e-06; parameter_8 (@eIE) = 0.5; parameter_9 (@eEI) = 1; parameter_10 (atreg) = 1e-06; parameter_12 (ath17) = 3e-07; parameter_13 (@uT) = 0.143; parameter_14 (@vT) = 0.1; parameter_19 (uHP) = 1; parameter_20 (lHP) = 2
parameter_21 (@uE) = 1; parameter_31 (Bc) = 1000; parameter_32 (uCE) = 0.0001; parameter_33 (@et) = 100; parameter_34 (@ut) = 1; parameter_35 (@lt) = 1e+08; parameter_36 (Bp) = 1; parameter_38 (uM1) = 0.0001; parameter_39 (Bd) = 1; parameter_40 (Br) = 1000; parameter_41 (er) = 1000; parameter_42 (kTD) = 1e-06
parameter_44 (udi_LP) = 1; parameter_45 (um) = 1; parameter_47 (k_lumen) = 1e-06; parameter_48 (k_LP) = 1e-06; parameter_49 (@pt_0) = 512; parameter_50 (@pT_0) = 128; parameter_51 (m_reg) = 0.01; parameter_52 (m_HP) = 0.01; parameter_53 (kGLN) = 1e-06; parameter_61 (vm) = 1; parameter_62 (uMA) = 0.0218776; parameter_63 (n) = 2
parameter_43 (iDC percentage) = 0.01; parameter_65 (lm) = 100000; parameter_66 (ld) = 1e+06; parameter_6 (HP Dose Response) = 1e-06; parameter_70 (Stimulation) = 10; parameter_46 (@ud) = 0.5; parameter_74 (vLB) = 0.5; parameter_76 (k_LB) = 1; parameter_85 (er_i) = 10000; parameter_86 (et_i) = 10000; parameter_87 (K_r17) = 1; parameter_88 (K_17r) = 2.5
parameter_89 (v21) = 2; parameter_90 (v12) = 1; parameter_91 (ri_I) = 100000; parameter_92 (ir_I) = 100000; parameter_93 (phi_HP) = 0.001; parameter_94 (uLB) = 0.0714; parameter_95 (ath17LB) = 3e-07; parameter_97 (aTh17LB) = 0.3; parameter_105 (vEC) = 0; parameter_106 (Bc2) = 1; parameter_107 (k_LP1) = 0.62677; ModelValue_3 (Initial for aTh17) = 0.3
ModelValue_10 (Initial for ath17) = 3e-07

Initial assignments
- s1 = parameter_6 * species_7
- species_10 = species_11
- ModelValue_3 = parameter_4
- ModelValue_10 = parameter_12

Events
- 2nd Dose: when time >= 2, set s1 = s1 + species_7 * parameter_6, species_10 = species_10 + species_11
- 3rd Dose: when time >= 4, set s1 = s1 + species_7 * parameter_6, species_10 = species_10 + species_11